Role of EGFR in the establishment of epithelial polarity
EGFR signaling promotes self-renewal through the establishment of cell polarity in Drosophila follicle stem cells. Angela Castanieto, et al. eLife. 2014;3:e04437. PMC4298699, F8

High levels of EGFR signaling in the FSC promote maintenance in the niche and the formation of basal and lateral domains while suppressing the formation of an apical domain. EGFR activates both the canonical Ras-mediated pathway leading to the phosphorylation of Erk, and the LKB1–AMPK pathway. Both Erk and AMPK are kinases that can regulate gene activity by activating transcription factors and phosphorylating proteins in the cytoplasm. AMPK directly promotes the lateral identity in polarized cells by activating lateral proteins. PKA is an upstream activator of LKB1 in follicle cells, and PKA can be activated by EGFR signaling, suggesting that EGFR signaling may activate LKB1 via PKA. EGFR signaling may suppress apical polarity either directly by regulating the transcription or activity of apical proteins, or indirectly by enhancing the activity of lateral proteins that suppress the localization of apical proteins. Low levels of EGFR signaling in prefollicle cells relieves this suppression, allowing apical domains to form and permitting differentiation away from the stem cell fate.DOI: http://dx.doi.org/10.7554/eLife.04437.020

Automatic matches of the figure's words to Drosophila melanogaster gene names (unchecked): Egfr, Low, ras, Lkb1, cyst, par-1, aPKC, baz, par-6
Automatic matches of the figure's words to Mus musculus gene names (unchecked): Egfr, ras, lgl
